Organism: Homo sapiens
Source: scConnect, family

Members (3):
1. LIPF, MGLL, PPME1

Category: S33: Prolyl aminopeptidase